Secoisolariciresinol (cpd19437) in ModelSEED biochemistry

formula C20H26O6, charge 0, mass 362.0; SMILES COc1cc(C[C@@H](CO)[C@H](CO)Cc2ccc(O)c(OC)c2)ccc1O; InChIKey PUETUDUXMCLALY-HOTGVXAUSA-N

Synonyms: (-)-Secoisolariciresinol; (-)-secoisolariciresinol; (2R,3R)-2,3-bis(4-hydroxy-3-methoxybenzyl)butane-1,4-diol; 8R,8'R-secoisolariciresinol; RR-secoisolariciresinol

KEGG C18167; MetaCyc CPD-8909; ChEBI 65004

Formed in:
- NADPH + H+ + (+)-lariciresinol <=> NADP + Secoisolariciresinol (rxn25064, EC 1.23.1.2, 4.2.99.-)
Consumed in:
- NAD + Secoisolariciresinol <=> NADH + H+ + (-)-lactol (rxn25065, EC 1.1.1.-)
- 2 NAD + Secoisolariciresinol <=> 2 NADH + 2 H+ + Matairesinol (rxn40024, EC 1.1.1.331)
- NADP + Secoisolariciresinol <=> NADPH + H+ + Lariciresinol (rxn40087, EC 1.23.1.2)